# HDAC8-STIP1 complex

Organism: Homo sapiens
Source: CORUM
Cell line: HeLa cells
Purification: two hybrid
Reference: PMID 16809764

STIP1 is an interacting partner of phosphorylated HDAC8. STIP1 is a bridging protein that links HSP70 and HSP90 and is required for some receptor-HSP90 heterocomplex assembly. Therefore, STIP1 may serve as an adaptor protein which recruits chaperone proteins, such as HSP70 and HSP90, to the HDAC8-EST1B complex. HSP70, but not HSP90, preferentially interacts with the phosphorylated HDAC8-hEST1B complex (PMID: 16809764). Interaction of STIP1 with HDAC8 depends on phosphorylation of HDAC8 (PMID: 16809764)

Subunits (2):
- HDAC8 (histone deacetylase 8): Histone deacetylase 8
- STIP1 (stress induced phosphoprotein 1): Stress-induced-phosphoprotein 1

Synonyms: HDAC8-HOP1 complex
Functions: histone deacetylase binding; molecular adaptor activity
